Relations of Homo sapiens CLCF1 in Comparative Toxicogenomics Database, through Pathway Commons
This database curates links between chemicals and genes. Its gene-to-gene pairs are inferred by rule, often only because both genes are linked to the same chemical, so the cited papers may not show a direct effect.

CLCF1 has its expression controlled by ESR2 [PMID 20404318]; INS [PMID 28628672]; TGFB1 [PMID 30165855].
CLCF1 is affected by 17beta-estradiol [PMID 20404318, 30165855, 31614463, 32622090]; 2-palmitoylglycerol [PMID 37199045]; 3-isobutyl-1-methyl-7H-xanthine [PMID 28628672]; 5-aza-2'-deoxycytidine [PMID 19194470]; Arsenic [PMID 32525701]; Delta(9)-tetrahydrocannabinol [PMID 29691375]; N(alpha)-methyl-L-tryptophan [PMID 31054353]; Resveratrol [PMID 23224687, 23557933]; S-(1,2-dichlorovinyl)-L-cysteine [PMID 35811015]; Silver [PMID 26014281, 27131904]; Zinc deficiency [PMID 18593933]; atrazine [PMID 22378314]; bis(2-ethylhexyl) phthalate [PMID 31163220]; bisphenol A [PMID 25047013, 28628672, 30816183, 32145629, 32528016, 34947998]; butan-1-ol [PMID 29432896]; cadmium atom [PMID 22562489]; calcitriol [PMID 26485663]; cetrorelix [PMID 21062912]; copper(II) sulfate [PMID 19549813]; cyclosporin A [PMID 25562108]; dexamethasone [PMID 28628672]; doxorubicin [PMID 29803840]; hydrogen peroxide [PMID 20044591]; indometacin [PMID 28628672]; leflunomide [PMID 28988120].
CLCF1 is affected by lipopolysaccharide [PMID 35811015]; methotrexate [PMID 24449571]; nickel atom [PMID 24768652, 25583101]; ochratoxin A [PMID 30559759]; sodium arsenite [PMID 29301061]; sodium dodecyl sulfate [PMID 31734321]; temozolomide [PMID 31758290]; triclosan [PMID 30510588]; valproic acid [PMID 29154799].